SMAD7: innate immunity interactions
Curated in InnateDB. Organism: Homo sapiens.

- SMAD3 physically associates with SMAD7 promoter (physical association; SMAD7 DNA). chromatin immunoprecipitation assay, epithelial cell of lung, lung adenocarcinoma cell line, PMID 21625455